Pathway: thiamine diphosphate biosynthesis
Organism: Herminiimonas arsenicoxydans

Class: Cofactor biosynthesis

Member: Phosphomethylpyrimidine synthase, gene thiC (HEAR0337), UniProt A4G224, EC 4.1.99.17
  5-amino-1-(5-phospho-beta-D-ribosyl)imidazole + S-adenosyl-L-methionine = 4-amino-2-methyl-5-(phosphooxymethyl)pyrimidine + CO + 5'-deoxyadenosine + formate + L-methionine + 3 H(+) [RHEA:24840]
  Cofactors: [4Fe-4S] cluster
  Evidence for the pathway: by sequence model
